Schematic drawing presenting signaling pathways affected by ferulic acid
Ferulic Acid: A Review of Pharmacology, Toxicology, and Therapeutic Effects on Pulmonary Diseases. Yiman Zhai, et al. Int J Mol Sci. 2023 May;24(9). PMC10178416, F2

A schematic drawing presenting signaling pathways affected by ferulic acid. (A) Under normal conditions, Nrf2 is sequestered in cytoplasm by keap1. Ferulic acid (FA) induces the translocation of Nrf2 from the cytoplasm to the nucleus and promotes the expression of Nrf2, which activates antioxidant response element (ARE) and increases transcription of Nrf2-regulated genes, such as HO-1. FA activates the Nrf2/HO-1 signaling, exerting an anti-oxidative effect. (B) The process of activating p38 MAPK and NF-κB signal cascades through TLR4 signaling, leading to the expression of inflammatory cytokines. NF-κB signaling requires IKK subunits, which regulate pathway activation through IκB phosphorylation. The JAK/STAT signaling pathway is activated by cytokines and STATs are dephosphorylated in the nucleus, leading to the activation of downstream inflammatory cytokines. FA acts as an anti-inflammatory agent by inhibiting the p38 MAPK, NF-κB, and JAK/STAT pathways. (C) FA can block the activation of TGF-β1/Smads signaling and reverse the nuclear translocation of Smads to resist fibrosis. Furthermore, FA has the ability to alleviate ECM by regulating MMPs. (D) FA promotes tumor regression and cell apoptosis by increasing the expression of p53 and Bax, while inhibiting proliferation by decreasing the expression of ERK and AKT. AKT: protein kinase B; Bax: Bcl2-associated X protein; ECM: extracellular matrix; ERK: extracellular signal-regulated kinase; HO-1: heme oxygenase-1; IκB: inhibitor of NF-κB; IKK: IkappaB kinase; JAK: Janus kinase; Keap1: Kelch-like-ECH-associated protein 1; MAPK: mitogen-activated protein kinase; MMPs: matrix metalloproteinases; NF-κB: nuclear factor-kappaB; Nrf2: nuclear factor erythroid-2-related factor-2; Smads: small mothers against decapentaplegics; STAT: signal transducer and activator of transcription; TGF-β1: transforming growth factor-β1; TLR4: toll-like receptor 4.

Text mining of the figure suggests these Homo sapiens genes: TLR4, KEAP1, BAX, TGFB1, SMAD2, SMAD3, SMAD7, SMAD4
